One subsystem of Irani2015 - Genome-scale metabolic model of P.pastoris N-glycosylation (BioModels BIOMD0000001096), a genome-scale metabolic model of Komagataella pastoris: 4 reactions and 2 genes.

reaction | equation | compartment | EC | gene rule | PMID
propanoyl-CoA:oxaloacetate C-propanoyltransferase | CoA_C21H36N7O16P3S + 2-Methylcitrate_C7H10O7 <=> Oxaloacetate_C4H4O5 + H2O_H2O + Propanoyl-CoA_C24H40N7O17P3S | mitochondrion | - | PAS_chr1-1_0475 | -
(2S,3R)-3-Hydroxybutane-1,2,3-tricarboxylate hydro-lyase | (2S,3R)-3-Hydroxybutane-1,2,3-tricarboxylate_C7H10O7 <=> H2O_H2O + (Z)-But-2-ene-1,2,3-tricarboxylate_C7H8O6 | mitochondrion | - | - | -
(2S,3R)-3-hydroxybutane-1,2,3-tricarboxylate pyruvate-lyase | (2S,3R)-3-Hydroxybutane-1,2,3-tricarboxylate_C7H10O7 <=> Pyruvate_C3H4O3 + Succinate_C4H6O4 | mitochondrion | - | - | -
2-Hydroxybutane-1,2,3-tricarboxylate hydro-lyase | 2-Methylcitrate_C7H10O7 => H2O_H2O + (Z)-But-2-ene-1,2,3-tricarboxylate_C7H8O6 | mitochondrion | - | PAS_chr3_0510 | -

Subsystem: Propanoate metabolism